# Tamoxifen (INN)
KEGG drug D08559
Also called: Tamoplex (TN)

## Properties
  Formula: C26H29NO
  Exact mass: 371.2249
  Mol weight: 371.51

## Efficacy
  Antineoplastic, Estrogen receptor agonist/antagonist

## Targets
  NR3A (ESR)

## Pathways of the targets
  Estrogen signaling pathway (hsa04915)
  Pathways in cancer (hsa05200)

## Metabolism
  Enzyme: CYP2D6, CYP3A4

## Class
  Antineoplastic
  DG01585  Estrogen receptor antagonist
  DG01620  Tamoxifene-type antineoplastic
  Hormonal agent
  DG01619  Estrogen receptor antagonist/modulator
  Metabolizing enzyme substrate
  DG01644  CYP2D6 substrate
  DG01633  CYP3A/CYP3A4 substrate
  DG02913  CYP3A4 substrate

## Classification
  Anatomical Therapeutic Chemical (ATC) classification > L ANTINEOPLASTIC AND IMMUNOMODULATING AGENTS > L02 ENDOCRINE THERAPY > L02B HORMONE ANTAGONISTS AND RELATED AGENTS > L02BA Anti-estrogens > L02BA01 Tamoxifen
  Drug groups > Antineoplastic > DG01585  Estrogen receptor antagonist > DG01620  Tamoxifene-type antineoplastic > DG00734  Tamoxifen
  Drug groups > Hormonal agent > DG01619  Estrogen receptor antagonist/modulator > DG00734  Tamoxifen
  Drug groups > Metabolizing enzyme substrate > DG01644  CYP2D6 substrate > DG00734  Tamoxifen
  Drug groups > Metabolizing enzyme substrate > DG01633  CYP3A/CYP3A4 substrate > DG02913  CYP3A4 substrate > DG00734  Tamoxifen
  Target-based classification of drugs > Nuclear receptors > Estrogen like receptors > Estrogen receptor > NR3A (ESR)
  Drug metabolizing enzymes and transporters [br08309.html] > Drug metabolizing enzymes
  Prodrugs [br08324.html]

## Comment
  Active form of prodrug: Endoxifen
  Same as: C07108
  ATC code: L02BA01
  Chemical structure group: DG00734
  Product (DG00734): D00966<JP/US>

## Cross-references
  CAS: 10540-29-1
  PubChem: 96025244
  ChEBI: 41774
  PDB-CCD: CTX[PDBj]
  LigandBox: D08559
  NIKKAJI: J10.452C
